MNXR152642: (3R)-3-Hydroxybutanoyl-[acyl-carrier-protein] hydro-lyase

Reaction: (3R)-3-Hydroxyoctanoyl-[acyl-carrier protein] = (2E)-Octenoyl-[acp] + H2O
Not balanced or not checked.
Compounds:
- (3R)-3-Hydroxyoctanoyl-[acyl-carrier protein] (MNXM725897; keggC:C04620), C8H15O2S*, charge 0, SMILES [*]SC(=O)C[C@H](O)CCCCC
- (2E)-Octenoyl-[acp] (MNXM728591; seedM:cpd11471)
- H2O (WATER; mnx:WATER), H2O, charge 0, SMILES [H]O[H]
EC numbers: 2.3.1.85 (fatty-acid synthase system); 2.3.1.86 (fatty-acyl-CoA synthase system); 4.2.1.58 (Transferred entry: 4.2.1.59); 4.2.1.59 (3-hydroxyacyl-[acyl-carrier-protein] dehydratase); 4.2.1.61 (Transferred entry: 4.2.1.59)

The same reaction in each source database:
- ModelSEED rxn05334 ((3R)-3-Hydroxybutanoyl-[acyl-carrier-protein] hydro-lyase; (3R)-3-Hydroxyoctanoyl-[acyl-carrier-protein] hydro-lyase; 3-hydroxyacyl-[acyl-carrier-protein] dehydratase (n-C8:0); 3hydroxyacyl-acp dehydratase (c8:0); R04537; fatty-acid synthase): (R)-3-Hydroxyoctanoyl-[acyl-carrier protein] = H2O + (2E)-Octenoyl-[acp]
- ModelSEED rxn31323 (fatty-acid synthase; (3R)-3-Hydroxybutanoyl-[acyl-carrier-protein] hydro-lyase; (3R)-3-Hydroxyoctanoyl-[acyl-carrier-protein] hydro-lyase; 3-hydroxyacyl-[acyl-carrier-protein] dehydratase (n-C8:0); 3hydroxyacyl-acp dehydratase (c8:0); R_R04537_p): (R)-3-Hydroxyoctanoyl-[acyl-carrier protein] = H2O + (2E)-Octenoyl-[acp]
